phosphoric acid
Anas platyrhynchos, Comparative Toxicogenomics Database, MeSH C030242

Interactions in context:
- phosphoric acid inhibits the reaction [Lead results in increased activity of GSR protein] (PMID 16840252)
